RHEA:20189: dihydrouracil dehydrogenase (NAD(+))

Enzyme classification: EC 1.3.1.1, dihydrouracil dehydrogenase (NAD(+))
Equation: 5,6-dihydrouracil + NAD(+) = uracil + NADH + H(+)
Left side:
- 5,6-dihydrouracil: CHEBI:15901; formula C4H6N2O2, charge 0; SMILES O=C1CCNC(=O)N1
- NAD(+) [NAD(1−)]: CHEBI:57540; formula C21H26N7O14P2, charge -1; SMILES NC(=O)c1ccc[n+]([C@@H]2O[C@H](COP(=O)([O-])OP(=O)([O-])OC[C@H]3O[C@@H](n4cnc5c(N)ncnc54)[C@H](O)[C@@H]3O)[C@@H](O)[C@H]2O)c1
Right side:
- uracil: CHEBI:17568; formula C4H4N2O2, charge 0; SMILES O=c1cc[nH]c(=O)[nH]1
- NADH [NADH(2−)]: CHEBI:57945; formula C21H27N7O14P2, charge -2; SMILES NC(=O)C1=CN([C@@H]2O[C@H](COP(=O)([O-])OP(=O)([O-])OC[C@H]3O[C@@H](n4cnc5c(N)ncnc54)[C@H](O)[C@@H]3O)[C@@H](O)[C@H]2O)C=CC1
- H(+) [hydron]: CHEBI:15378; formula H, charge 1; SMILES [H+]
Reaction SMILES (left to right): O=C1CCNC(=O)N1.NC(=O)C1=CC=C[N+]([C@@H]2O[C@H](COP(=O)([O-])OP(=O)([O-])OC[C@H]3O[C@@H](N4C=NC5=C4N=CN=C5N)[C@H](O)[C@@H]3O)[C@@H](O)[C@H]2O)=C1>>O=C1C=CNC(=O)N1.NC(=O)C1=CN([C@@H]2O[C@H](COP(=O)([O-])OP(=O)([O-])OC[C@H]3O[C@@H](N4C=NC5=C4N=CN=C5N)[C@H](O)[C@@H]3O)[C@@H](O)[C@H]2O)C=CC1.[H+]
Status: approved, chemically balanced.
Gene Ontology function: GO:0004159 dihydropyrimidine dehydrogenase (NAD+) activity
Cross-references: EcoCyc DIHYDROURACIL-DEHYDROGENASE-NAD%2b-RXN; MetaCyc DIHYDROURACIL-DEHYDROGENASE-NAD%2b-RXN; KEGG R00977

Enzymes curated in Swiss-Prot (7 proteins, 4 organisms):
- Escherichia coli (strain K12): preA, NAD-dependent dihydropyrimidine dehydrogenase subunit PreA (P25889; experimental; PMID:21169495); preT, NAD-dependent dihydropyrimidine dehydrogenase subunit PreT (P76440)
- Escherichia coli O157:H7: preA, NAD-dependent dihydropyrimidine dehydrogenase subunit PreA (Q8X643; by similarity); preT, NAD-dependent dihydropyrimidine dehydrogenase subunit PreT (Q8X645)
- Salmonella typhi: preT, NAD-dependent dihydropyrimidine dehydrogenase subunit PreT homolog (Q8Z5A6)
- Salmonella typhimurium (strain LT2 / SGSC1412 / ATCC 700720): preA, NAD-dependent dihydropyrimidine dehydrogenase subunit PreA (Q8ZNL7); preT, NAD-dependent dihydropyrimidine dehydrogenase subunit PreT (Q8ZNL8)

Literature: PMID:11759049, PMID:13462991, PMID:21169495, PMID:8806723, PMID:10030006, PMID:1903745
